Pathway figure: Aryl hydrocarbon receptor (AHR) functions in infectious and sterile inflammation and NAD+-dependent metabolic adaptation
Paper: Aryl hydrocarbon receptor (AHR) functions in infectious and sterile inflammation and NAD+-dependent metabolic adaptation. Karl Walter Bock. Arch Toxicol. 2021;95(11):3449-3458. PMC8461142, F1
Candidate Homo sapiens genes, from OCR of the figure and alias matching: SIRT1, CD38, NAMPT, NRK, SIRT3
Candidate Mus musculus genes, from OCR of the figure and alias matching: Sirt1, Cd38, Nampt, nr, Nrk, Sirt3

Caption: Simplified scheme of NAD+-consuming enzymes (CD38, PARPs and sirtuins), and reutilisation of generated nicotinamide (NAM) by the salvage pathway of NAD synthesis (dashed arrows). TRP, tryptophan; NA, nicotinic acid; NR, nicotinamide riboside; NRK, nicotinamide riboside kinase; NMN, nicotinamide mononucleotide; SLC, mitochondrial NAD+ transporter (Luongo et al. ). In the salvage pathway of NAD synthesis, NAM generated by all NAD-consuming enzymes is reutilized via the rate-limiting enzyme NAMPT (nicotinamide phosphoribosyltransferase) to synthesize NMN
